# NrdR regulon

Organism: Clostridium perfringens ATCC 13124
Source: RegPrecise 3
Regulator type: Transcription factor
Regulation mode: repressor
Size: 3 genes in 2 operons
Method: comparative genomics reconstruction; positions are relative to the first gene's start codon

Regulated operons:
Operon nrdA-nrdB
  Site: TTACTATATATTGTGG at -27 (score 5.3)
  nrdA (CPF_2671): Ribonucleotide reductase of class Ia (aerobic), alpha subunit (EC 1.17.4.1)
  nrdB (CPF_2670): Ribonucleotide reductase of class Ia (aerobic), beta subunit (EC 1.17.4.1)
Operon nrdD
  Sites: GTACAAGATATAGTGG at -32 (score 4.8); ATGCTACATGTTGTGA at 0 (score 4.6)
  nrdD (CPF_2830): Ribonucleotide reductase of class III (anaerobic), large subunit (EC 1.17.4.2)

Biological process: Deoxyribonucleotide biosynthesis
Effector: Deoxyribonucleotides
Regulator family: NrdR
Regulator locus tag: CPF_2012
Regulog: NrdR - Clostridia-1
